MYST3 protein (gene MYST3, UniProt A5PKX7, HMDBP09984, locus 8p11)

Organism: Homo sapiens
Type: enzyme
Location: Cytoplasmic
General function: Involved in DNA binding
Domains: MOZ_SAS; (PF01853), PHD (PF00628)

Associated metabolites
Acetyl-CoA; Coenzyme A

Gene Ontology
Component: intracellular membrane-bounded organelle; membrane-bounded organelle; organelle; macromolecular complex; nucleus; nucleosome; protein-dna complex
Function: ion binding; dna binding; nucleic acid binding; cation binding; protein binding; transferase activity, transferring acyl groups other than amino-acyl groups; transferase activity, transferring acyl groups; transferase activity; zinc ion binding; transition metal ion binding; catalytic activity; binding; metal ion binding
Process: organelle organization; cellular process; nucleosome organization; cellular component organization at cellular level; regulation of metabolic process; nucleosome assembly; regulation of transcription; regulation of gene expression; regulation of macromolecule metabolic process; regulation of biological process; biological regulation; chromatin organization; chromosome organization

References
PMID 15489334